TP53: innate immunity interactions
Curated in InnateDB. Organism: Homo sapiens.

EP300 and RUNX1 physically associate with TP53 (physical association; RUNX1 DNA). coimmunoprecipitation, epithelial cell, colorectal cancer cell line, PMID 23148227
HNRNPK physically associates with TP53 (physical association). anti bait coimmunoprecipitation, epithelial cell, cervical cancer cell line, PMID 23092970
PTGS2 physically associates with TP53 (physical association). anti bait coimmunoprecipitation, epithelial cell, ovary adenocarcinoma cell line, PMID 21187340
PTGS2 physically associates with TP53 (physical association). coimmunoprecipitation, epithelial cell, lung adenocarcinoma cell line, PMID 15608668
PTGS2 physically associates with TP53 (physical association). coimmunoprecipitation, medulloblastoma cell line, PMID 11687965
TOP3A physically associates with TP53 promoter (physical association). chromatin immunoprecipitation assay, epithelial cell, colorectal cancer cell line, PMID 24526736
TP53 physically associates with BAD promoter (physical association; BAD DNA). chromatin immunoprecipitation assay, epithelial cell, cervical cancer cell line, PMID 24525822
TP53 physically associates with BAX promoter (physical association; BAX DNA). chromatin immunoprecipitation assay, epithelial cell of lung, lung adenocarcinoma cell line, PMID 20567883
TP53 physically associates with BAX promoter (physical association; BAX DNA). chromatin immunoprecipitation assay, epithelial cell, colorectal cancer cell line, PMID 23148227
TP53 physically associates with BAX promoter (physical association; BAX DNA). chromatin immunoprecipitation assay, epithelial cell, osteosarcoma cell line, PMID 22480684
TP53 physically associates with BAX promoter (physical association; BAX DNA). chromatin immunoprecipitation assay, hepatocyte, hepatoma cell line, PMID 19901969
TP53 physically associates with BBC3 promoter (physical association; BBC3 DNA). chromatin immunoprecipitation assay, hepatocyte, hepatoma cell line, PMID 19901969
TP53 physically associates with CDKN1A promoter (physical association; CDKN1A DNA). chromatin immunoprecipitation assay, epithelial cell, cervical cancer cell line, PMID 23092970
TP53 physically associates with CDKN1A promoter (physical association; CDKN1A DNA). chromatin immunoprecipitation assay, epithelial cell, colorectal cancer cell line, PMID 23148227
TP53 physically associates with CDKN1A promoter (physical association; CDKN1A DNA). chromatin immunoprecipitation assay, epithelial cell, embryonic kidney cell line, PMID 21804610
TP53 physically associates with CDKN1A promoter (physical association; CDKN1A DNA). chromatin immunoprecipitation assay, epithelial cell, osteosarcoma cell line, PMID 22480684
TP53 physically associates with CDKN1A promoter (physical association; CDKN1A DNA). chromatin immunoprecipitation assay, squamous epithelial cell, lung squamous cell carcinoma cell line, PMID 24853421
TP53 physically associates with E2F1 (physical association). anti bait coimmunoprecipitation, epithelial cell, osteosarcoma cell line, PMID 22480684
TP53 physically associates with EP300 (physical association). anti bait coimmunoprecipitation, epithelial cell, ovary adenocarcinoma cell line, PMID 21187340
TP53 physically associates with MDM2 promoter (physical association; MDM2 DNA). chromatin immunoprecipitation assay, T cell, T-lymphoma cell line, PMID 15155458
TP53 physically associates with RELA (physical association). anti bait coimmunoprecipitation, T cell, leukemia cell line, PMID 15155458
TP53 physically associates with TOP3A (physical association). coimmunoprecipitation, epithelial cell, colorectal cancer cell line, PMID 24526736
TP53 physically associates with TUG1 promoter (physical association; TUG1 DNA). chromatin immunoprecipitation assay, squamous epithelial cell, lung squamous cell carcinoma cell line, PMID 24853421
TP53 transcriptioanlly upregulates the FXN promoter (physical association; FXN DNA). chromatin immunoprecipitation assay, epithelial cell, embryonic kidney cell line, PMID 25158131
ZBTB17 and MDM2 physically associate with TP53 (physical association; MDM2 DNA). anti bait coimmunoprecipitation, hepatocyte, hepatoma cell line, PMID 19901969